Events in order:
1. Molecular initiating event: Alkylation, DNA [molecular level]
2. Key event: Inadequate DNA repair [cellular level]
3. Key event: Increase, Mutations [molecular level]
4. Adverse outcome: Increase, Heritable mutations in offspring [individual level]

Causal links:
- Alkylation, DNA leads to Inadequate DNA repair (adjacent, evidence high, quantitative understanding moderate)
- Inadequate DNA repair leads to Increase, Mutations (adjacent, evidence high, quantitative understanding moderate)
- Increase, Mutations leads to Increase, Heritable mutations in offspring (adjacent, evidence high, quantitative understanding moderate)
- Alkylation, DNA leads to Increase, Mutations (non-adjacent, evidence high, quantitative understanding moderate)
- Alkylation, DNA leads to Increase, Heritable mutations in offspring (non-adjacent, evidence high, quantitative understanding moderate)

Taxa (evidence): Mus musculus (high), Drosophila melanogaster (high), Oryzias latipes (low), Syrian golden hamster (low)
Life stages: Adult (high)
Sex: Male (high)

Name: Alkylation of DNA in male pre-meiotic germ cells leading to heritable mutations
Adverse outcome pathway 15, AOP-Wiki. Short name: Alkylation of DNA leading to heritable mutations
OECD status: WPHA/WNT Endorsed

Abstract:
Germ cell/heritable mutations are important regulatory endpoints for international agencies interested in protecting the health of future generations. However, germ cell mutation analysis has been hampered by a lack of efficient tools. With the publication of the OECD test guideline TG488 (rodent transgene mutation assay) and new technologies (including next generation sequencing) this field is experiencing renewed focus. Indeed, regulatory approaches to assess germ cell mutagenicity were the focus of an IWGT workshop (Yauk et al., 2013). Of particular concern is the inability to address this endpoint through high-throughput screening assays (because spermatogenesis cannot be carried out in culture), and mutagenesis is an important gap in existing high-throughput tests. The motivation for developing this AOP was to provide context for new assays in this field, identify research gaps and facilitate the development of new methods.
In this AOP, a compound capable of alkylating DNA is delivered to the testes causing germ cell mutations and subsequent mutations in the offspring of the exposed parents. The AOP requires uptake of the parent compound or metabolite in spermatogonia and interaction with DNA in those cells. DNA alkylation in male pre-meiotic germ cells is the molecular initiating event. A variety of different DNA adducts are formed that are subject to DNA repair; however, at high doses the repair machinery becomes saturated or overwhelmed. The fate of remaining adducts includes: (1) attempted DNA repair by alternative DNA repair machinery, or (2) no repair. Key event (KE) 1 is insufficient or incorrect DNA repair. Lack of repair can lead to replication of adducted DNA and ensuing mutations in male pre-meiotic germ cells (KE2). Mutations that do not impair spermatogenic processes will persist in these cells and eventually be present in the mature sperm. Thus, the mutations can be transmitted to the offspring (adverse outcome – inherited mutations). It is well documented that mice and other animals exposed to alkylating agents develop mutations in male pre-meiotic germ cells that are then found in sperm, resulting in the transmission of mutations to their offspring. There is a significant amount of empirical evidence supporting the AOP and the overall weight of evidence is strong. Although there are some gaps surrounding some mechanistic aspects of this AOP, the overarching AOP is widely accepted and applies broadly to any species that produces sperm.

Background:
De novo germ cell mutations are changes in the DNA sequence of sperm or egg that can be inherited by offspring. De novo mutations contribute to a wide range of human disorders including cancer, infertility, autism, schizophrenia, intellectual disability, and epilepsy (Girirajan et al. 2010; Hoischen et al. 2010; Ku et al. 2012; Lupski 2010; Morrow 2010; Vissers et al. 2010). Each child inherits, on average, approximately one de novo mutation per 100 million nucleotides delivered via the parental egg and sperm (Conrad et al. 2011; Kong et al. 2012; O'Roak et al. 2012; Roach et al. 2010). The precise locations and types of mutations in the genomic DNA sequence govern the outcome of these mutations (e.g., protein coding versus intergenic sequences, conserved versus non-conserved mutations, etc.). Although a large portion of human DNA is of unknown function, recent literature suggests that at least 80% of the genome is transcribed, and most DNA is expected to have a biological function (Bernstein et al. 2012). It has been estimated that the proportion of coding and splice-site base substitutions that result in truncating mutations is ~5% (Kryukov et al. 2007), and that as many as 30% of missense mutations are also likely to be highly deleterious due to loss of function (Boyko et al. 2008). When they occur in functional sites, de novo mutations can cause embryonic or fetal lethality, or if viable, can produce a broad spectrum of inherited genetic disorders. Recent estimates suggest that a human genome contains approximately 100 loss-of-function variants, with as many as 20 exhibiting complete loss of gene function (McLaughlin et al. 2010). Therefore, de novo mutations contribute to the overall population genetic disease burden. The present AOP focuses on DNA alkylation in spermatogonia that causes inherited mutation transmitted via sperm, arguably one of the most well characterized modes of action in genetic toxicology. Humans are exposed to alkylating agents from external (e.g., abiotic plant materials, tobacco smoke, combustion products, chemotherapeutic agents) and internal (e.g., byproducts of oxidative damage and cellular methyl donors) sources.

Evidence for chemical initiation (Alkylation, DNA):
Alkylating agents are prototypical DNA-reactive compounds and have been extensively studied for decades (reviewed in Beranek 1990). The chemicals can be direct-acting electrophiles, or can be converted from non-reactive substances to reactive metabolites via metabolism. A prototypical alkylating agent is N-ethyl-N-nitrosourea (chemical formula C3H7N3O2) (ENU). ENU is rapidly absorbed following oral exposure and intraperitoneal injections and distributed widely across the tissues. ENU is unstable and readily reacts with somatic and germ cell DNA in mice, rats, flies and hamsters, to alkylate DNA. Very generally, mono-functional (referring to the transfer of a single alkyl group) alkylating agents include:
1. Alkyl sulfates: e.g., diethyl (DES) and dimethyl sulfate (DMS);
2. Alkyl alkanesulfonates: e.g., methyl (MMS) and ethyl methanesulfonate (EMS);
3. Nitrosamides: e.g., methyl (MNU) and ethyl nitrosourea (ENU), methyl- (MNNG) and ethyl-N'-nitro-N-nitrosoguanidine (ENNG), and the indirect-acting (i.e., requiring metabolic activation) dimethyl (DMN) and diethyl nitrosamines (DEN).
ENU is the most widely studied and understood alkylating agent and as such has been instrumental in contributing to the knowledgebase in this field. Immunohistochemistry studies clearly indicate the presence of alkylated DNA following exposure to ENU in both somatic cells and spermatogonia (Kamino et al. 1995; Seiler et al. 1997; van Zeeland et al. 1990).

Regulatory relevance (Increase, Heritable mutations in offspring):
Heritable mutations are an important regulatory endpoint for most agencies around the world (reviewed in Yauk et al. 2015). Strategies and guidelines for regulatory toxicology testing in various national regulatory jurisdictions, including requirements for germ cell mutation assays, have been described extensively by Cimino (2006), and have not changed significantly. While no jurisdiction requires germ cell testing per se in an initial test battery, many regulatory authorities can request germ cell tests for follow-up studies, e.g. in the U.S.A (U.S. EPA), Canada (Health Canada), the United Kingdom (Committee on Mutagenicity: COM), and Europe (Registration, Evaluation, Authorization and Restriction of Chemicals, i.e. REACH). For example, within the REACH strategy a substance that is genotoxic in somatic cells is evaluated from the literature to see if it is a potential germ cell mutagen based on bioavailability to the germ cells and appropriate in vivo data. If such an evaluation shows that the literature is insufficient to determine whether the agent is or is not a potential germ cell mutagen, then that agent can be tested in a suitable germ cell genotoxicity assay. Although germ cell testing is not specifically required under the Canadian Environmental Protection Act (CEPA) New Substances Notification Regulations, germ cell mutation tests are requested and evaluated when necessary. For new chemical assessments under CEPA from 1994 to 2012, a total of 19 chemicals have been evaluated for germ cell mutagenicity (12 for which the test was submitted, plus 7 for which the test was referenced on the MSDS); importantly, this is comparable to the number for which testing in rodent cancer assays was evaluated (i.e. total of 20; 17 for which the test was submitted, plus 3 for which test was referenced on the MSDS) (Personal Communication, New Substances Assessment and Control Bureau, Health Canada). These examples illustrates the regulatory importance of heritable mutations as an adverse outcome.
For pharmaceuticals, the ICH Technical Requirements for Registration of Pharmaceuticals for Human Use does not require germ cell tests and assumes that in vivo somatic tests and carcinogenicity data will provide sufficient predictivity/protection for germ cell effects (ICH, 2011)
The World Health Organization (WHO)/International Programme on Chemical Safety (IPCS) has developed a harmonized scheme for mutagenicity testing. In this document the relationship between somatic cell mutagenicity and germ cell risk is summarized in the following statement. “For substances that give positive results for mutagenic effects in somatic cells in vivo, their potential to affect germ cells should be considered. If there is toxicokinetic or toxicodynamic evidence that germ cells are actually exposed to the somatic mutagen or its bioactive metabolites, it is reasonable to assume that the substance may also pose a mutagenic hazard to germ cells and thus a risk to future generations.” (Eastmond et al. 2009).
The Global Harmonization Scheme (GHS; UN, 2013) is a germ cell mutation classification system developed by the United Nations that identifies them according to the categories noted in the Table below. To date over 60 countries have implemented this programme, and are in the process of integrating it into their relevant regulations. To date its implementation is focussed on product labelling legislation in the respective countries and regulatory jurisdictions.
Categorization of mutagens by GHS
Category Description
1A Chemicals known to induce heritable mutations in germ cells of humans
1B Chemicals that should be regarded as if they induce heritable mutations in germ cells of humans
2 Chemicals that cause concern for induction of heritable mutations in germ cells of humans
Finally, we note that mouse data obtained with the specific locus test and other recessive mutation analyses played an important role in estimating radiation dose risk in the human population (BEIR VII 2006).

Overall assessment:
Before developing this AOP a review of the literature was undertaken to identify studies in which male germ cells were exposed to alkylating agents and measures of DNA adducts, DNA repair and mutations, as well as mutations in offspring, were evaluated. The focus of this AOP (as described in the KERs) is on O-alkylating agents, which are signficantly more mutagenic than N-alkylation chemicals. Studies where sufficient information relating to the chemicals used, dose, tissue, time-point, animal model, experimental procedures and experimental results were available were considered to assess empirical data in germ cells for each of the KEs and KERs in the AOP. The germ cell database on which the AOP was based is found in Supplementary Table I (SupplementalTablesFigures) and is comprised of 32 studies. No study measured multiple KEs within it; however, for each KE there were at least two dose-response and time-series analyses for at least one alkylating agent. We consider this overall number of high quality studies to be fairly extensive evidence of the ability of O-alkylating agents to cause adducts and mutations in germ cells, and mutations in offspring, although no studies were ideally suited to establish the empirical linkages between the KERs. We thus compared results across studies where possible to attempt to do this. All of the studies either used ENU as the primary study compound, or applied ENU as one of the positive controls to assess other alkylating agents. Strong dose-response data for mutations occurring in exposed pre-meiotic germ cells and mutations in offspring are only available for ENU. The other alkylating agents show varying degrees mutagenicity, but single doses were used in most studies. Thus, the evaluation of concordance of the dose-response could only be undertaken with ENU for in vivo germ cell and heritable effects. However, where possible we used information from research on somatic cells to provide additional support for the KERs. In particular, experiments in somatic cells were necessary to assess the involvement of DNA repair in removing adducts and preventing mutations. Overall, we note that the rationale for claiming high confidence in this AOP and its KERs is based primarily on the more influential Bradford Hill consideration of biological plausibility, with decades of research having been done in somatic and germ cells on DNA damage, repair and mutation. Much of the data, then, supporting AOP evaluation derives from historical studies from the 1990’s, with less recent evidence. As noted, a primary motivation for developing this AOP was the recent release of TG 488, and newly available whole generation sequencing methods, which we expect to be increasingly applied. Thus, additional well-designed experiments that dissect the relationships between alkyl adducts, mutations in sperm, and mutations in offspring to assess essentiality and empirical support are expected in the future through application of these improved approaches. Below we describe each KE and KER in detail, using the wiki entries as a guide to the order of presentation and the content described.

Domain of applicability:
This AOP is relevant exclusively to mature males and their pre-meiotic germ cells. Although not considered in this AOP, progenitor germ cells from earlier life stages may also be susceptible to induced mutations from alkylating agents, which could then be transmitted to offspring after sexual maturity. Relevant endpoints have been characterized across different taxa: (1) alkyl adduct levels in this AOP were from hamsters, mice and rats; (2) repair of alkylated DNA has been studied in prokaryotes to higher eukaryotes, including human cells in culture (while there are differences across taxa, all species have some DNA repair systems in place and it is common to extrapolate conclusions across eukaryotic species); (3) mutations in male germ cells were measured in mice and fish; and (4) mutations in offspring were measured in Drosophila, Japanese Medaka and mice. Quite generally, the AOP applies to any species that produces sperm. The similarity in spermatogenesis and in DNA repair of alkyl adducts is well documented across rodents and humans (Adler 1996). Heritable mutations are the basis of evolution and occur in every species. That mutations in sperm are transmitted to offspring in humans is best demonstrated by studies exploring the effects of ageing. Significant increases are observed in the amount of DNA damage and mutation as human males age (reviewed in Paul and Robaire 2013). Similarly, increased incidence of single nucleotide mutations and microsatellite mutation in the offspring of ageing fathers has recently been measured by advanced genomics technologies (Kong et al. 2012; Sun et al. 2012). Lifestyle factors including smoking and lower income brackets in human fathers in associated with increased minisatellite mutations in their offspring (LinSchooten et al., 2013).

Essentiality of the key events:
Essentiality was not directly tested for all of the KEs. The MIE cannot be ‘blocked’ in any way to our knowledge (e.g., as you might block a receptor-binding MIE). However, as described in the KERs, enhanced DNA repair of alkylated DNA reduces mutation frequencies and reduction in repair increases mutation frequencies, supporting the essentiality of KE1 (i.e., moderate support). Correct repair of the alkylated DNA (i.e., a block of KE1) will not lead to mutation. For example, MGMT overexpression protects mgt1 mutant yeast against alkylation-induced mutation (Xiao and Fontanie 1995). In addition, Big Blue® mice over-expressing human AGT exhibit greatly reduced O6-methylguanine-mediated lacI and K-ras mutations in the thymus following treatment with MNU (Allay et al. 1999) relative to wild type Big Blue® mice. Insufficient DNA repair is well-established to lead to mutations. In addition, inactivation of MGMT sensitizes cells to alkylation-induced mutagenesis resulting in an increased number of mutations per adduct (Thomas et al. 2013).
The remainder of the AOP requires transmission of mutations in sperm to offspring. There are no means to study the essentiality of mutations in sperm. Once mutations occur in male pre-meiotic germ cells, they cannot be removed to observe whether occurrence in offspring is decreased. In addition, mutations that occur in stem cells are propagated clonally and can become fixed in the spermatogonial cell population. Thus, waiting a longer period of time, or removing the exposure, is not effective in causing a decline in the mutation frequency. Therefore, the essentiality of this KE is inferred by the biology of the pathway and cannot be addressed directly with experimental evidence.

Weight of evidence:
Biological plausibility of the KERs: Strong. There is extensive understanding of the ability of alkylating agents to cause DNA adducts, the requirement for overcoming DNA repair, and the resulting mutations that arise in both somatic and germ cells. It is established that exposure to alkylating agents produced mutations in germ cells – ENU is used in genetic screening to produce mutations to derive new phenotypes for research.
Empirical support for the KERs: Across the KERs the degree of support ranges from weak to strong (File:AssessmentSummaryAop-15.pdf - Table II). Support from somatic cells in culture contributes to moderate calls for the relationships between adduct formation, insufficient DNA repair and mutation. The weak call is based on lack of empirical data to support that mutations in germ cells are transmitted to offspring. However, increased mutation frequencies in germ cells occur following exposure to the same types of chemicals that cause increased mutations in the offspring. It should be noted that biological plausibility for this KER is strong as it is based on understanding of molecular biology and evolution. The strongest support is associated with the indirect KER linking alkylation of DNA to mutation in germ cells (KER4). This is primarily based on extensive evidence in both somatic and germ cells demonstrating that chemicals that alkylate DNA cause mutations, that alkyl adducts occur at a greater incidence than mutations at matching doses, and that alkyl adducts precede mutations. In somatic cells, work has been done on many different chemicals, whereas the germ cell data were primarily for the chemical ENU (but data were also available for a few select other chemicals) (File:AssessmentSummaryAop-15.pdf - Table I, Figure 2). In addition, data are available for multiple species to support this indirect KER. There is a large degree of consistency in the germ cell literature to show that a variety of O-alkylating agents cause male germ cell mutations in many species (Drosophila, fish and rodent) and that these effects occur at many mutational loci (e.g., mutations in genes that are inherited measured with the Specific Locus Test, sperm mutations in tandem repeat DNA sequences, tandem repeat mutations in offspring, transgene mutations in sperm). Many alkylating agents have been tested to show that they create adducts in male rodent germ cells (e.g., DEN, ENU, EMS, DES), mutations in male mouse germ cells (ENU, IPMS and MNU) and mutations in the offspring of exposed male mice (ENU, MNU and IPMS). In summary, we consider the overall empirical data supporting the AOP to be MODERATE (the median call). Rank order (provided in the overall assessment Table - File:AssessmentSummaryAop-15.pdf):
Rank order of the KERs and the weight of evidence for the essentiality all point to the overall weight of evidence for this AOP as strong. Biological plausibility is strong for all KERs, with primarily moderate evidence for KER linkages and relatively few uncertainties or inconsistencies.

Quantitative considerations:
As described above, it is established that alkyl adducts, mutations in spermatogonia and mutations in offspring all increase with dose in a manner that is consistent with the AOP. Alkylation must exceed a threshold (determined by saturation of the relevant DNA repair pathways) before alkyl DNA lesions persist, and mutations subsequently begin to occur. However, the precise quantitative relationship has not been modeled. Existing data published in the literature could be mined to do this and thresholds for specific adduct types (i.e., estimates of how many adducts are needed to cause a mutation in a gene on average) have been published for certain cell types, which should theoretically correlate with germ cell mutagenicity for ENU and other alkylating agents.
The quantitative relationship between mutations in sperm and mutations in the offspring has not been determined and will be locus- and mutation-type specific (e.g., stronger selection against coding mutations than non-coding mutations, which will influence transmission probability); however, although many mutations will lead to embryonic loss, a large subset of mutations is expected to be heritable and viable. It is expected that quantitative understanding of this relationship will increase as advanced single cell sequencing technologies are more developed to query mutations in sperm versus offspring. For non-coding sites (e.g., transgenic reporter genes and non-coding DNA like tandem repeats), the relationship is expected to approach 1:1.
Overall, the variables that could be used to predict whether a heritable mutation is probable following exposure to an alkylating agent are the number and types of adducts per nucleotide (and knowledge of their repair efficiency). Generally, the probability of a mutation occurring is highly dependent on the type of adduct formed (mutagenicity of the adduct is based on repair efficiency and probability of error-free replication over the lesion) and abundance of the adducts, and could be modeled using existing published data.

Potential applications:
The information provided in this AOP will provide context for understanding how to interpret new data produced from the rodent transgene mutation assay applied to sperm (OECD TG 488) [OECD 2013], which is being increasingly applied, as well as data produced using tandem repeat mutation assays. In addition, it is envisioned that next generation sequencing technologies will enable the analysis of germ cell mutations in human populations and the eventual discovery of human germ cell mutagens. It is important to note that the regulation of chemicals that can induce heritable effects has, to date, been based heavily on extrapolation from somatic cell data. Although regulatory agencies around the world have policies in place for germ cell mutagens, risk management based on an agent that is classified as a germ cell mutagen has not yet occurred because of lack of solid evidence that these exist. This AOP demonstrates strong evidence to support the existence of male rodent germ cell mutagens, supported by data in other species (fish, flies, birds), and strongly implies that such mutagens will also affect human germ cells.

References:
Allay, E., M. Veigl and S.L. Gerson (1999), "Mice over-expressing human O6 alkylguanine-DNA alkyltransferase selectively reduce O6 methylguanine mediated carcinogenic mutations to threshold levels after N-methyl-N-nitrosourea", Oncogene, 18(25): 3783-3787.
Bernstein, B.E., E. Birney, I. Dunham, E.D. Green, C. Gunter and M. Snyder (2012), "An integrated encyclopedia of DNA elements in the human genome", Nature, 489(7414): 57-74.
Boyko, A.R., S.H. Williamson, A.R. Indap, J.D. Degenhardt, R.D. Hernandez, K.E. Lohmueller, M.D. Adams, S. Schmidt, J.J. Sninsky, S.R. Sunyaev, T.J. White, R. Nielsen, A.G. Clark and C.D. Bustamante (2008), "Assessing the evolutionary impact of amino acid mutations in the human genome", PLoS Genetics, 4: e1000083.
Conrad, D.F., J.E. Keebler, M.A. DePristo, S.J. Lindsay, Y. Zhang, F. Casals, Y. Idaghdour, C.L. Hartl, C. Torroja, K.V. Garimella, M. Zilversmit, R. Cartwright, G.A. Rouleau, M. Daly, E.A. Stone, M.E. Hurles and P. Awadalla (2011) "Variation in genome-wide mutation rates within and between human families", Nature Genetics, 43(7): 712-714.
Girirajan, S., C.D. Campbell and E.E. Eichler (2010) "Human Copy Number Variation and Complex Genetic Disease", Annual Review of Genetics, 45: 203-226.
Hoischen, A., B.W. van Bon, C. Gilissen, P. Arts, B. van Lier, M. Steehouwer, P. de Vries, R. de Reuver, N. Wieskamp, G. Mortier, K. Devriendt, M.A. Amorim, N. Revencu, A. Kidd, M. Barbosa, A. Turner, J. Smith, C. Oley, A. Henderson, I.M. Hayes, E.M. Thompson, H.G. Brunner, B.B. de Vries and J.A. Veltman (2010) "De novo mutations of SETBP1 cause Schinzel-Giedion syndrome", Nat. Genet., 42(6): 483-485.
Kong, A., M.L. Frigge, G. Masson, S. Besenbacher, P. Sulem, G. Magnusson, S.A. Gudjonsson, A. Sigurdsson, A. Jonasdottir, W.S. Wong, G. Sigurdsson, G.B. Walters, S. Steinberg, H. Helgason, G. Thorleifsson, D.F. Gudbjartsson, A. Helgason, O.T. Magnusson, U. Thorsteinsdottir and K. Stefansson (2012), "Rate of de novo mutations and the importance of father's age to disease risk", Nature, 488(7412): 471-475.
Kryukov, G.V., L.A. Pennacchio and S.R. Sunyaev (2007), "Most rare missense alleles are deleterious in humans: implications for complex disease and association studies", American Journal of Human Genetics, 80(4): 727-739.
Ku, C.S., V. Vasiliou and D.N. Cooper (2012), "A new era in the discovery of de novo mutations underlying human genetic disease", Human Genomics, 12(6):27.
Lupski, J.R. (2010), "New mutations and intellectual function", Nature Genetics, 42(12): 1036-1038.
Linschooten, J.O., N. Verhofstad, K. Gutzkow, A.K. Olsen, C. Yauk, Y. Oligschläger, G. Brunborg, F.J. van Schooten and R.W. Godschalk (2013), “Paternal lifestyle as a potential source of germline mutations transmitted to offspring”, FASEB J, 27: 2873-28749. Paul C, Robaire B. 2013. Ageing of the male germ line. Nat Rev Urol 10(4):227-234.
McLaughlin, H.M., R. Sakaguchi, C. Liu, T. Igarashi, D. Pehlivan, K. Chu, R. Iyer, P. Cruz, P.F. Cherukuri, N.F. Hansen, J.C. Mullikin, Program NCS, L.G. Biesecker, T.E. Wilson, V. Ionasescu, G. Nicholson, C. Searby, K. Talbot, J.M. Vance, S. Zuchner, K. Szigeti, J.R. Lupski, Y.M. Hou, E.D. Green and A. Antonellis (2010), "Compound heterozygosity for loss-of-function lysyl-tRNA synthetase mutations in a patient with peripheral neuropathy", Am. J. Hum. Genet., 87(4): 560-566.
Morrow, E.M. (2010), "Genomic copy number variation in disorders of cognitive development", Journal of the American Academy of Child and Adolescent Psychiatry, 49(11): 1091-1104.
O'Roak, B.J., L. Vives, S. Girirajan, E. Karakoc, N. Krumm, B.P. Coe, R. Levy, A. Ko, C. Lee, J.D. Smith, E.H. Turner, I.B. Stanaway, B. Vernot, M. Malig, C. Baker, B. Reilly, J.M. Akey, E. Borenstein, M.J. Rieder, D.A. Nickerson, R. Bernier, J. Shendure and E.E. Eichler (2012), "Sporadic autism exomes reveal a highly interconnected protein network of de novo mutations", Nature, 485(7397): 246-250.
Roach, J.C., G. Glusman, A.F. Smit, C.D. Huff, R. Hubley, P.T. Shannon, L. Rowen, K.P. Pant, N. Goodman, M. Bamshad, J. Shendure, R. Drmanac, L.B. Jorde, L. Hood, D.J. Galas (2010), "Analysis of genetic inheritance in a family quartet by whole-genome sequencing", Science, 328(5978): 636-639.
Sun, J.X., A. Helgason, G. Masson, S.S. Ebenesersdottir, H. Li, S. Mallick, S. Gnerre, N. Patterson, A. Kong, D. Reich and K. Stefansson (2012), "A direct characterization of human mutation based on microsatellites", Nature Genetics, 44(10): 1161-1165.
Thomas, A.D., G.J. Jenkins, B. Kaina, O.G. Bodger, K.H. Tomaszowski, P.D. Lewis, S.H. Doak, G.E. Johnson (2013), "Influence of DNA repair on nonlinear dose-responses for mutation", Toxicol. Sci., 132(1): 87-95.
Vissers, L.E., J. de Ligt, C. Gilissen, I. Janssen, M. Steehouwer, P. de Vries, B. van Lier, P. Arts, N. Wieskamp, M. del Rosario, B.W. van Bon, A. Hoischen, B.B. de Vries, H.G. Brunner, J.A. Veltman (2010), "A de novo paradigm for mental retardation", Nature Genetics, 42(12): 1109-1112.
Yauk C.L., Aardema, M.J., Benthem, J., Bishop, J.B., Dearfield, K.L., DeMarini, D.M., Dubrova, Y.E., Honma, M., Lupski, J.R., Marchetti, F., Meistrich, M.L., Pacchierotti, F., Stewart, J., Waters, M.D., Douglas, G.R. (2013), "Approaches for identifying germ cell mutagens: Report of the 2013 IWGT workshop on germ cell assays", "Mutation Research Genetic Toxicolology and Environmental Mutagenesis", 783: 36-54.
Xiao, W. and T. Fontanie (1995), "Expression of the human MGMT O6-methylguanine DNA methyltransferase gene in a yeast alkylation-sensitive mutant: its effects on both exogenous and endogenous DNA alkylation damage", Mutat. Res, 336(2): 133-42.